Glycerophospholipid metabolism in Polaromonas sp. (strain JS666 / ATCC BAA-500)

Class: Membrane lipid metabolism

Member: Glycerol-3-phosphate dehydrogenase [NAD(P)+], gene gpsA (Bpro_0890), UniProt Q12F46, EC 1.1.1.94
  dihydroxyacetone phosphate + NADH + H(+) => sn-glycerol 3-phosphate + NAD(+) [RHEA:11092]
  dihydroxyacetone phosphate + NADPH + H(+) => sn-glycerol 3-phosphate + NADP(+) [RHEA:11096]
  Location: Cytoplasm
  Function: Catalyzes the reduction of the glycolytic intermediate dihydroxyacetone phosphate (DHAP) to sn-glycerol 3-phosphate (G3P), the key precursor for phospholipid synthesis.
  Evidence for the pathway: by sequence model
